# Trench fever
KEGG disease H00327
Category: Infectious disease

Trench fever is a disease caused by the facultative intracellular gram-negative bacterium Bartonella quintana. It affected several million people worldwide during the two world wars. The incidence of trench fever dramatically decreased after World War II, but recently it reemerged in urban homeless populations of developed countries. The most frequent presentation of trench fever includes repeated cycles of high fever, headache, and dizziness.

## Pathogens
- Bartonella quintana

## Comment
- Vector: Pediculus humanus (human body louse)

## Cross-references
- ICD-10:

## References
- Badiaga S and Brouqui P. Human louse-transmitted infectious diseases. Clin Microbiol Infect 18:332-7 (2012) PMID:22360386 [description, env_factor]
